Compound: Acetanilide
KEGG compound C07565
Also called: N-Phenylacetamide; N-Acetylarylamine

## Properties
* Formula: C8H9NO
* Exact mass: 135.0684
* Mol weight: 135.16

## Reactions
* Acetyl-CoA + Aniline <=> CoA + Acetanilide (R02387, EC 2.3.1.5)

## Cross-references
* CAS: 103-84-4
* PubChem: 9768
* ChEBI: 28884
* J-GLOBAL: J4.023A
